Mitochondrial Complex II Deficiency
Source: PathBank, through Pathway Commons. Organism: Homo sapiens.
Genes (21): ACO2, CS, DHTKD1, DLAT, DLD, DLST, FH, IDH3A, IDH3B, IDH3G, MDH1, MPC1, PC, PDHA1, PDHB, SDHA, SDHB, SDHC, SDHD, SUCLG1, SUCLG2
Small molecules (23): (S)-malic acid; 2-oxoglutaric acid; ADP; ATP; Coenzyme A; FAD; FADH2; NAD(+); NADH; QH2; acetyl-CoA; cis-aconitic acid; citric acid; coenzyme Q10; fumaric acid; hydrogencarbonate; hydron; isocitric acid; oxaloacetic acid; phosphate(3-); pyruvic acid; succinic acid; succinyl-CoA
The pairs below are inferred automatically from reactions and complexes. Any citations are for those, not for the pair itself.

Binary relations derived from the pathway's reactions:
ACO2 catalyses a step that precedes the step catalysed by IDH3A, IDH3B, IDH3G [PMID 1052766, 1946331, 4336621, 10419470, 10601238, 14555658 and 8 more].
CS catalyses a step that precedes the step catalysed by ACO2 [PMID 106132, 1052766, 1946331, 6824331, 9630632, 9792662 and 10 more]; DHTKD1 [PMID 2188967, 6824331, 9727038, 9792662, 9809442, 11752427 and 4 more]; DLAT [PMID 3174635, 6824331, 9045657, 9792662, 9809442, 16049940 and 3 more]; DLD [PMID 106132, 1429740, 1542694, 2188967, 2914958, 3174635 and 24 more]; DLST [PMID 106132, 1542694, 2188967, 6824331, 8076640, 9727038 and 12 more]; PDHA1, PDHB [PMID 3174635, 6824331, 9045657, 9792662, 9809442, 9933076 and 7 more]; SUCLG1, SUCLG2 [PMID 9765291, 9933076, 13783048, 16006620].
DHTKD1 catalyses a step that precedes the step catalysed by SUCLG1, SUCLG2.
DLAT catalyses a step that precedes the step catalysed by CS [PMID 3174635, 6824331, 9045657, 9792662, 9809442, 16049940 and 3 more].
DLD catalyses a step that precedes the step catalysed by CS [PMID 3174635, 6824331, 9045657, 9792662, 9809442, 9933076 and 7 more]; SUCLG1 [PMID 1542694, 8076640, 9765290, 9765291, 10727444, 11477096 and 8 more]; SUCLG2 [PMID 1542694, 8076640, 9765290, 9765291, 10727444, 11477096 and 7 more].
DLST catalyses a step that precedes the step catalysed by SUCLG1 [PMID 1542694, 8076640, 9765290, 9765291, 10727444, 11477096 and 8 more]; SUCLG2 [PMID 1542694, 8076640, 9765290, 9765291, 10727444, 11477096 and 7 more].
FH catalyses a step that precedes the step catalysed by MDH1 [PMID 409634, 6625603, 9933076, 15565635]; SDHA, SDHB, SDHC, SDHD [PMID 6945861, 16774737, 17111171, 17111172].
Each of IDH3A, IDH3B, IDH3G catalyses a step that precedes the step catalysed by DHTKD1; DLD, DLST [PMID 1542694, 4336621, 10601238, 11477096, 14555658, 16737955 and 8 more].
MDH1 catalyses a step that precedes the step catalysed by CS; FH [PMID 9933076, 15565635].
MPC1 catalyses a step that precedes the step catalysed by DLAT, DLD, PDHA1, PDHB [PMID 4822737, 11945601, 12651851, 21908116, 22628558, 25748677 and 5 more]; PC [PMID 4822737, 4826475, 9585002, 9597748, 10229653, 11945601 and 14 more].
PC catalyses a step that precedes the step catalysed by CS [PMID 106132, 4826475, 6548474, 6824331, 9585002, 9597748 and 13 more]; MDH1.
Each of PDHA1, PDHB catalyses a step that precedes the step catalysed by CS [PMID 3174635, 6824331, 9045657, 9792662, 9809442, 9933076 and 7 more].
Each of SDHA, SDHB, SDHC, SDHD catalyses a step that precedes the step catalysed by FH [PMID 6945861, 8200987, 8682198, 14249115, 14946179, 15652751 and 15 more]; SUCLG1, SUCLG2 [PMID 6945861, 9765291].
SUCLG1 catalyses a step that precedes the step catalysed by DHTKD1 [PMID 2188967, 9727038, 9765290, 9765291, 10727444, 11752427 and 6 more]; DLAT [PMID 3174635, 9045657, 9765290, 9765291, 10727444, 13181903 and 5 more]; DLD [PMID 1429740, 1542694, 2188967, 2914958, 3174635, 7918575 and 23 more]; DLST [PMID 1542694, 2188967, 8076640, 9727038, 9765290, 9765291 and 13 more]; PDHA1, PDHB [PMID 3174635, 9045657, 9765290, 9765291, 10727444, 12372595 and 8 more]; SDHA, SDHB, SDHC, SDHD [PMID 6945861, 8682198, 9765290, 9765291, 10727444, 13181903 and 17 more].
SUCLG2 catalyses a step that precedes the step catalysed by DHTKD1 [PMID 2188967, 9727038, 9765290, 9765291, 10727444, 11752427 and 5 more]; DLAT [PMID 3174635, 9045657, 9765290, 9765291, 10727444, 13181903 and 4 more]; DLD [PMID 1429740, 1542694, 2188967, 2914958, 3174635, 7918575 and 22 more]; DLST [PMID 1542694, 2188967, 8076640, 9727038, 9765290, 9765291 and 12 more]; PDHA1, PDHB [PMID 3174635, 9045657, 9765290, 9765291, 10727444, 12372595 and 7 more]; SDHA, SDHB, SDHC, SDHD [PMID 6945861, 8682198, 9765290, 9765291, 10727444, 13181903 and 16 more].
Each of QH2, FADH2 is consumed under control of SDHA, SDHB, SDHC, SDHD.
Coenzyme A is consumed under control of DHTKD1, DLAT, DLD, DLST, PDHA1, PDHB, SUCLG1, SUCLG2.
acetyl-CoA is consumed under control of CS.
Each of hydron, NAD(+), NADH is consumed under control of MDH1.
succinyl-CoA is consumed under control of SUCLG1, SUCLG2.
ATP is consumed under control of PC.
succinic acid is consumed under control of SDHA, SDHB, SDHC, SDHD, SUCLG1, SUCLG2.
FAD is consumed under control of SDHA, SDHB, SDHC, SDHD [PMID 6945861].
hydrogencarbonate is consumed under control of PC [PMID 4826475, 6548474, 9585002, 9597748, 10229653, 12437512 and 4 more].
fumaric acid is consumed under control of FH, SDHA, SDHB, SDHC, SDHD.
oxaloacetic acid is consumed under control of CS, MDH1.
Each of citric acid, cis-aconitic acid is consumed under control of ACO2.
(S)-malic acid is consumed under control of FH, MDH1.
isocitric acid is consumed under control of ACO2, IDH3A, IDH3B, IDH3G.
2-oxoglutaric acid is consumed under control of DHTKD1, DLD, DLST.
pyruvic acid is consumed under control of DLAT, DLD, PC, PDHA1, PDHB.
coenzyme Q10 is consumed under control of SDHA, SDHB, SDHC, SDHD [PMID 8682198, 14249115, 14946179, 15652751, 15987702, 16143825 and 7 more].
Each of QH2, FADH2 is used to produce FAD, coenzyme Q10, succinic acid.
Coenzyme A is used to produce acetyl-CoA, succinyl-CoA.
acetyl-CoA is used to produce Coenzyme A, citric acid.
Each of hydron, NADH is used to produce (S)-malic acid, NAD(+).
succinyl-CoA is used to produce Coenzyme A, succinic acid.
Each of ATP, hydrogencarbonate is used to produce ADP, oxaloacetic acid, phosphate(3-).
succinic acid is used to produce FADH2, QH2, fumaric acid, succinyl-CoA.
NAD(+) is used to produce NADH, hydron, oxaloacetic acid.
Each of FAD, coenzyme Q10 is used to produce FADH2, QH2, fumaric acid.
fumaric acid is used to produce (S)-malic acid, FAD, coenzyme Q10, succinic acid.
oxaloacetic acid is used to produce (S)-malic acid, Coenzyme A, NAD(+), citric acid.
citric acid is used to produce cis-aconitic acid.
(S)-malic acid is used to produce NADH, fumaric acid, hydron, oxaloacetic acid.
isocitric acid is used to produce 2-oxoglutaric acid, cis-aconitic acid.
2-oxoglutaric acid is used to produce succinyl-CoA.
cis-aconitic acid is used to produce citric acid, isocitric acid.
pyruvic acid is used to produce ADP, acetyl-CoA, oxaloacetic acid, phosphate(3-).
ACO2 controls production of cis-aconitic acid, citric acid, isocitric acid.
CS controls production of Coenzyme A, citric acid.
Each of DHTKD1, DLST controls production of succinyl-CoA.
Each of DLAT, PDHA1, PDHB controls production of acetyl-CoA.
DLD controls production of acetyl-CoA, succinyl-CoA.
FH controls production of (S)-malic acid, fumaric acid.
Each of IDH3A, IDH3B, IDH3G controls production of 2-oxoglutaric acid.
MDH1 controls production of (S)-malic acid, NAD(+), NADH, hydron, oxaloacetic acid.
PC controls production of ADP, oxaloacetic acid, phosphate(3-).
Each of SDHA, SDHB, SDHC, SDHD controls production of FADH2, QH2, coenzyme Q10, fumaric acid, succinic acid; FAD [PMID 6945861].
Each of SUCLG1, SUCLG2 controls production of Coenzyme A, succinic acid, succinyl-CoA.
QH2 reacts with FADH2, fumaric acid.
Coenzyme A reacts with 2-oxoglutaric acid, pyruvic acid, succinic acid.
Each of acetyl-CoA, NADH reacts with oxaloacetic acid.
hydron reacts with NADH, oxaloacetic acid.
succinyl-CoA reacts with phosphate(3-).
ATP reacts with hydrogencarbonate, pyruvic acid.
succinic acid reacts with FAD, coenzyme Q10.
NAD(+) reacts with (S)-malic acid.
FAD reacts with coenzyme Q10.
hydrogencarbonate reacts with pyruvic acid.
FADH2 reacts with fumaric acid.
MPC1 controls transport of the chemical pyruvic acid.
Found in complexes with one another: DLAT, DLD, PDHA1, PDHB [PMID 11752427, 11795479, 14681455, 16436377, 19081061, 19240034 and 2 more].
Found in complexes with one another: DHTKD1, DLD, DLST [PMID 29211711].
Found in complexes with one another: SDHA, SDHB, SDHC, SDHD [PMID 11803021, 14681455, 30030361].
Found in complexes with one another: IDH3A, IDH3B, IDH3G [PMID 14555658, 14681455, 28098230, 28139779].
Found in complexes with one another: SUCLG1, SUCLG2 [PMID 14681455, 15234968, 32627745].